Reaction: 2 H(+) + Cardiolipin (tetraoctadecanoyl, n-C18:0) + H2O = 3-(Phosphonooxy)-1,2-propanediyl dioctadecanoate + distearoyl phosphatidylglycerol
Mass and charge balanced.
Compounds:
- H(+) (MNXM1; mnx:PROTON), H, charge 1, SMILES [H+]
- Cardiolipin (tetraoctadecanoyl, n-C18:0) (MNXM5079; biggM:clpn180), C81H156O17P2, charge -2, SMILES CCCCCCCCCCCCCCCCCC(=O)OCC(COP(=O)([O-])OCC(O)COP(=O)([O-])OCC(COC(=O)CCCCCCCCCCCCCCCCC)OC(=O)CCCCCCCCCCCCCCCCC)OC(=O)CCCCCCCCCCCCCCCCC
- H2O (WATER; mnx:WATER), H2O, charge 0, SMILES [H]O[H]
- 3-(Phosphonooxy)-1,2-propanediyl dioctadecanoate (MNXM737489; chebi:176709), C39H77O8P, charge 0, SMILES CCCCCCCCCCCCCCCCCC(=O)OCC(COP(=O)(O)O)OC(=O)CCCCCCCCCCCCCCCCC
- distearoyl phosphatidylglycerol (MNXM737492; chebi:61056), C42H83O10P, charge 0, SMILES CCCCCCCCCCCCCCCCCC(=O)OCC(COP(=O)(O)OCC(O)CO)OC(=O)CCCCCCCCCCCCCCCCC

The same reaction in each source database:
- BiGG: H+ + 1,2-dioctadecanoyl-sn-glycerol 3-phosphate + Phosphatidylglycerol (dioctadecanoyl, n-C18:0) = Cardiolipin (tetraoctadecanoyl, n-C18:0) + H2O H2O
- VMH: h + 1,2-dioctadecanoyl-sn-glycerol 3-phosphate + Phosphatidylglycerol (dioctadecanoyl, n-C18:0) => Water + cardiolipin (tetraoctadecanoyl, n-C18:0)

Names: Cardiolipin hydrolase (periplasm, n-C18:0)

Source identifiers: BiGG CLPNH180pp, VMH CLPNH180
MetaNetX MNXR96779
